Pathway figure: MiRNAs affect the occurrence and development of EMT in liver cancer cells by activating the TGFB signaling pathway and cross-talking multiple signaling pathways including PI3 K and MAPK
Paper: The underlying mechanism and targeted therapy strategy of miRNAs cross-regulating EMT process through multiple signaling pathways in hepatocellular carcinoma. Juan Chen, et al. Front Mol Biosci. 2024;11(NA). PMC10995332, F4
Possible Homo sapiens genes, matched automatically to the figure's text: MIR1303, MIR421, SMAD9, SMAD1, SMAD5, MIR630, DNMT3B, SMAD6, SMAD7, SMAD2, SMAD3, SMAD4, MMP2, MMP9, SP1, FAP, VIM, CDH2

Caption: MiRNAs affect the occurrence and development of EMT in liver cancer cells by activating the TGF-β signaling pathway and cross-talking multiple signaling pathways including PI3 K and MAPK. In addition, the activation of the TGF-β signaling pathway initiates the expression of EMT-TFs genes and induces EMT in liver cancer cells
